# G-protein coupled estrogen receptor 1

Organism: Homo sapiens
Source: CORUM
Cell line: HEK293 cells
Purification: bioluminescence resonance energy transfer
Reference: PMID 33299978

Both FSHR and GPER existed as pre-existing monomers, homomers, and heteromers. Although both receptors formed a similar percentage of monomers, within the associated populations FSHR exhibited a greater number of homomers over heteromers, whereas conversely the predominant associated form for GPER was heteromers with FSHR (PMID: 33299978).

Subunits (1):
- GPER1 (G protein-coupled estrogen receptor 1): G-protein coupled estrogen receptor 1; 2 copies

Synonyms: GPER1 homodimer
Functions: G protein-coupled receptor signaling pathway; G protein-coupled estrogen receptor activity
